zinc finger CCCH domain-containing protein 15
KEGG ortholog K27706
Symbol: ZC3H15, TMA46

Functional classification:
  KEGG Orthology (KO) > Brite Hierarchies > Protein families: genetic information processing > Translation factors
  Translation factors > Eukaryotic type > Elongation factors > Elongation associated factors

Genes in model organisms:
  Homo sapiens (human): ZC3H15
  Mus musculus (house mouse): Zc3h15
  Drosophila melanogaster (fruit fly): CG8635
  Caenorhabditis elegans (nematode): F27D4.4
  Saccharomyces cerevisiae (budding yeast): TMA46
  Arabidopsis thaliana (thale cress): AT2G20280
  Rattus norvegicus (rat): Zc3h15l1, Zc3h15
  Danio rerio (zebrafish): zc3h15
  Oryza sativa japonica (Japanese rice): OsC3H11

Cross-references:
  COG: COG5252

References:
  Perez-Arellano I et al. Human Drg1 is a potassium-dependent GTPase enhanced by Lerepo4. FEBS J 280:3647-57 (2013) PMID:23711155
